Relations of Homo sapiens NKX2-5 in Comparative Toxicogenomics Database, through Pathway Commons
Gene-to-gene relations here were derived automatically, often by joining two papers through a shared chemical. They need not mean that one gene acts on the other.

NKX2-5 is affected by 5-azacytidine [PMID 18557828]; CD437 [PMID 12958071]; CGP 52608 [PMID 28238834]; Copper [PMID 31162603]; Licochalcone B [PMID 33647349]; N(alpha)-methyl-L-tryptophan [PMID 31054353]; Resveratrol [PMID 23557933]; all-trans-retinoic acid [PMID 23284745]; arsenite(3-) [PMID 23974009]; benzo[a]pyrene [PMID 27901495]; cadmium atom [PMID 36321828]; cadmium dichloride [PMID 26472689]; chelator [PMID 31162603]; cisplatin [PMID 19561079, 27392435]; doxorubicin [PMID 11073966, 29803840]; leflunomide [PMID 28988120]; testosterone [PMID 33359661]; trichloroethene [PMID 25847060]; triclosan [PMID 30510588].
NKX2-5 is in a complex with RORA.